MNXR156491: Lipopolysaccharide with a long O-antigenconsisting of 15 repeat unitsgroup O:28ac export

Reaction: Periplasmic lipopolysaccharide group O:28ac with a long O antigen polysaccharide (MNXM1092105) [side 1] = Periplasmic lipopolysaccharide group O:28ac with a long O antigen polysaccharide (MNXM1092105) [side 2]
Mass and charge balanced. Transport between compartments.
Compounds:
- Periplasmic lipopolysaccharide group O:28ac with a long O antigen polysaccharide (MNXM1092105; biggM:LPS28ac__L)

The same reaction in each source database:
- BiGG EX_LPS28ac__L_e (Lipopolysaccharide with a long O-antigenconsisting of 15 repeat unitsgroup O:28ac export): Periplasmic lipopolysaccharide group O:28ac with a long O antigen polysaccharide [model boundary] = Periplasmic lipopolysaccharide group O:28ac with a long O antigen polysaccharide [extracellular]
- BiGG LPS28acTL (Lipopolysaccharide with long O-antigen consisting of 25 repeat units group O:28ac lpt translocase via ATP binding cassette): Periplasmic lipopolysaccharide group O:28ac with a long O antigen polysaccharide [extracellular] = Periplasmic lipopolysaccharide group O:28ac with a long O antigen polysaccharide [periplasm]
